Saccharomyces cerevisiae S288C: enzymatic reactions outside pathways, EC 1.14

Source: YeastPathways

Reactions:
- 3-hexaprenyl-4-aminobenzoate + 2 reduced ferredoxin [iron-sulfur] cluster + oxygen + 2 H+ => 3-hexaprenyl-4-amino-5-hydroxybenzoate + 2 oxidized ferredoxin [iron-sulfur] cluster + H2O (EC 1.14.15; RXN-14292)
   enzyme: 3-hexaprenyl-4-aminobenzoate monooxygenase, encoded by COQ6 (YGR255C); evidence: computational, experimental, PMID 15189570, 12721307, 20534343, 21944752
- a dihydroceramide + oxygen + 2 ferrocytochrome b5 + 2 H+ => a (C18)-phytoceramide + H2O + 2 ferricytochrome b5 (EC 1.14.18.5; RXN-14250)
   enzyme: dihydroceramide C4-hydroxylase, encoded by SUR2 (YDR297W); evidence: experimental, PMID 9556590, 10563305
- an organic molecule + a reduced [NADPH-hemoprotein reductase] + oxygen => an alcohol + an oxidized [NADPH-hemoprotein reductase] + H2O (EC 1.14.14.1; UNSPECIFIC-MONOOXYGENASE-RXN)
   enzyme: putative cytochrome P450, encoded by DIT2 (YDR402C)
- 2 nitric oxide + 2 oxygen + NAD(P)H => 2 nitrate + NAD(P)+ + H+ (EC 1.14.12.17; R621-RXN)
   enzyme: Yeast HemogloBin-like protein, encoded by YHB1 (YGR234W)
- (S)-nicotine + NADPH + oxygen => trans-(S)-nicotine N1'-oxide + NADP+ + H2O (EC 1.14.13.8; RXN66-81)
   enzyme: N,N-dimethylaniline monooxygenase, encoded by FMO1 (YHR176W)
- 3-hexaprenyl-4-amino-5-hydroxybenzoate + oxygen + 4 reduced ferredoxin [iron-sulfur] cluster + 5 H+ => 3-all trans-hexaprenyl-4,5-dihydroxybenzoate + 4 oxidized ferredoxin [iron-sulfur] cluster + H2O + ammonium (EC 1.14.15; RXN-20171)
   enzyme: 3-all trans-hexaprenyl-4-amino-5-hydroxybenzoate deaminase/hydroxylase, encoded by COQ6 (YGR255C)
- N-methyl-N-[(2S)-1-phenylpropan-2-yl]hydroxylamine + oxygen + NADPH + H+ => (Z)-methyl(oxido)(1-phenylpropan-2-ylidene)azanium + 2 H2O + NADP+ (EC 1.14.13.8; RXN-19394)
   enzyme: N,N-dimethylaniline monooxygenase, encoded by FMO1 (YHR176W)
- methamphetamine + oxygen + NADPH => N-methyl-N-[(2S)-1-phenylpropan-2-yl]hydroxylamine + H2O + NADP+ (EC 1.14.13.8; RXN-19393)
   enzyme: N,N-dimethylaniline monooxygenase, encoded by FMO1 (YHR176W)
- N-(1-phenylpropan-2-yl)hydroxylamine + oxygen + NADPH + H+ => (E)-N-(1-phenylpropan-2-ylidene)hydroxylamine + 2 H2O + NADP+ (EC 1.14.13.8; RXN-19392)
   enzyme: N,N-dimethylaniline monooxygenase, encoded by FMO1 (YHR176W)
- amphetamine + oxygen + NADPH => N-(1-phenylpropan-2-yl)hydroxylamine + H2O + NADP+ (EC 1.14.13.8; RXN-19391)
   enzyme: N,N-dimethylaniline monooxygenase, encoded by FMO1 (YHR176W)
- N,N-dimethylaniline + oxygen + NADPH + H+ => N,N-dimethylaniline-N-oxide + H2O + NADP+ (EC 1.14.13.8; 1.14.13.8-RXN)
   enzyme: N,N-dimethylaniline monooxygenase, encoded by FMO1 (YHR176W)
- an [eIF5A-precursor]-deoxyhypusine + oxygen + a reduced two electron carrier => an [eIF5A]-hypusine + H2O + an oxidized electron carrier (EC 1.14.99.29; DEOXYHYPUSINE-MONOOXYGENASE-RXN)
   enzyme: Ligand of eIF5A, encoded by LIA1 (YJR070C)
- a [histone H3] N6,N6,N6-trimethyl-L-lysine-36 + 2 2-oxoglutarate + 2 oxygen => a [histone H3] N6-methyl-L-lysine-36 + 2 formaldehyde + 2 succinate + 2 CO2 (EC 1.14.11.69; RXN-20643)
   enzyme: [histone-H3]-trimethyl-L-lysine-36 demethylase, encoded by RPH1 (YER169W)
- a [histone H3] N6,N6,N6-trimethyl-L-lysine-4 + 3 2-oxoglutarate + 3 oxygen => a [histone H3]-L-lysine-4 + 3 succinate + 3 formaldehyde + 3 CO2 (EC 1.14.11.67; RXN-20594)
   enzyme: [histone H3]-lysine-4 demethylase, encoded by JHD2 (YJR119C)
- a [histone H3] N6,N6-dimethyl-L-lysine-36 + 2 2-oxoglutarate + 2 oxygen => a [histone H3]-L-lysine-36 + 2 succinate + 2 formaldehyde + 2 CO2 (EC 1.14.11.27; RXN-13186)
   enzyme: [histone-H3]-dimethyl-L-lysine-36 demethylase, encoded by GIS1 (YDR096W)
   enzyme: [histone H3]-lysine-36 demethylase, encoded by JHD1 (YER051W)
- ferroheme b + 3 oxygen + 3 reduced [NADPH-hemoprotein reductase] + 2 H+ => (Z,Z)-biliverdin-IX α + Fe2+ + carbon monoxide + 3 oxidized [NADPH-hemoprotein reductase] + 3 H2O (EC 1.14.14.18; HEME-OXYGENASE-DECYCLIZING-RXN)
   enzyme: heme oxygenases, encoded by HMX1 (YLR205C)
